# SGK1
Organism: Homo sapiens
Modification: phosphorylation
Protein name: Serine/threonine-protein kinase Sgk1

Substrates and sites (the sources may list a subunit or partner of the modifying enzyme):
1. APBB1: Ser610 [PhosphoSite, REACH, RLIMS-P, SIGNOR, Sparser; PMID 26188042]
2. BRAF: Ser365 [HPRD, KEA, PhosphoSite, dbPTM, phosphoELM; PMID 10869359, 11410590, 18452278, 18669648, 19651622, 20058876, 20068231, 20230923, 17192257]
3. CARHSP1: Ser52 [HPRD, KEA, PhosphoSite, phosphoELM; PMID 17570479]
4. CDKN1B: Thr157 [HPRD, PhosphoSite, REACH, SIGNOR, Sparser, phosphoELM; PMID 18570873, 20966355, 24949832, 25684140, 26684356, 31863533, 32728395, 33542904]; Thr198 [HPRD, PhosphoSite, REACH, SIGNOR, Sparser, phosphoELM; PMID 18570873, 20966355, 21531565, 26344141, 31863533]
5. CHUK: Thr23 [REACH, SIGNOR; PMID 19088076]; Ser180 [REACH, Sparser, dbPTM; PMID 19088076]
6. CREB1: Ser133 [HPRD, KEA, PhosphoSite, phosphoELM; PMID 15733869, 11018520, 11160957, 11175347, 11698596, 11909979, 11969286, 12235136, 12356771, 7958915, 8688081, 8887554, 9528766, 9687510, 9829964]
7. FBXW7: Ser227 [PhosphoSite, REACH, RLIMS-P, SIGNOR, Sparser, dbPTM; PMID 21147854, 23431463, 28850619]
8. FOXO1: Thr24 [HPRD, KEA, PhosphoSite, SIGNOR, phosphoELM; PMID 10358014, 11410590, 19965929]; Ser256 [HPRD, KEA, PhosphoSite, REACH, Sparser, phosphoELM; PMID 10358014, 11410590, 12560069, 21531565]; Ser319 [HPRD, KEA, PhosphoSite, phosphoELM; PMID 10358014, 11410590]; Ser322 [dbPTM; PMID 11980723]
9. FOXO3: Thr32 [HPRD, KEA, NCI-PID, PhosphoSite, REACH, RLIMS-P, SIGNOR, Sparser, phosphoELM; PMID 11154281, 10102273, 20738430, 21531565, 21963429, 23161797, 24558442, 27187382, 29017179]; Ser253 [HPRD, KEA, PhosphoSite, REACH, SIGNOR, Sparser, phosphoELM; PMID 11154281, 20068231, 10102273, 21531565, 23161797, 24558442, 27187382, 29017179]; Ser315 [HPRD, KEA, NCI-PID, PhosphoSite, REACH, RLIMS-P, SIGNOR, Sparser, dbPTM, phosphoELM; PMID 11154281, 21531565, 23161797, 24558442, 32976773, 10102273]
10. GSK3A: Ser21 [HPRD, KEA, PhosphoSite, phosphoELM; PMID 11035810, 11749387, 11884598, 12054501, 18691976, 19413330, 15733869, 17570479]
11. GSK3B: Ser9 [PhosphoSite, Sparser; PMID 30926881, 33052244]; Ser21 [HPRD, KEA, PhosphoSite, phosphoELM; PMID 12054501]; Tyr216 [PhosphoSite]
12. HTT: Ser419 [HPRD, PhosphoSite, SIGNOR, phosphoELM; PMID 14725621]
13. IKBKB: Ser181 [HPRD, PhosphoSite, RLIMS-P, phosphoELM; PMID 15695387]
14. KCNJ1: Ser25 [KEA; PMID 12878206, 8621594]; Ser42 [KEA; PMID 12878206, 8621594]; Ser44 [HPRD, KEA, PhosphoSite, REACH, dbPTM, phosphoELM; PMID 12878206, 17570479, 8621594, 29352074, 12684516]
15. KMT2D: Ser1331 [PhosphoSite, REACH, SIGNOR, Sparser; PMID 30943409, 31692833]
16. MAP2K4: Ser80 [PhosphoSite, REACH, RLIMS-P; PMID 17568772, 26869290]
17. MAP3K3: Ser166 [KEA, SIGNOR, dbPTM; PMID 12392720, 12761204, 18220336, 18691976, 19369195]; Ser197 [HPRD, KEA, PhosphoSite, phosphoELM; PMID 12392720, 12761204]; Ser337 [KEA, SIGNOR, dbPTM; PMID 12392720, 12761204, 12761205, 18691976, 19369195, 19690332]; Ser368 [HPRD, KEA, PhosphoSite, phosphoELM; PMID 12392720, 12761204]
18. MAPK1: Ser29 [HPRD, PhosphoSite, REACH, SIGNOR, dbPTM; PMID 19447520]
19. MAPT: Ser214 [PhosphoSite, REACH, RLIMS-P, SIGNOR, Sparser, dbPTM; PMID 15650334, 16982696]; Ser549 [HPRD, PhosphoSite, phosphoELM]
20. MDM2: Ser166 [PhosphoSite, REACH, Reactome, Sparser, dbPTM; PMID 23317821, 32728395, 19690332, 19756449]
21. MKNK1: Ser352 [SIGNOR; PMID 28545025]; Ser353 [PhosphoSite]
22. NCSTN: Ser437 [PhosphoSite, SIGNOR; PMID 22590650]
23. NDRG1: Thr328 [HPRD, PhosphoSite, REACH, phosphoELM; PMID 15461589, 20416281, 32728395]; Ser330 [HPRD, KEA, PhosphoSite, REACH, RLIMS-P, SIGNOR, Sparser, dbPTM, phosphoELM; PMID 17570479, 15461589, 20416281, 25712528, 26379195, 26500492, 32728395, 15302935, 16964243, 17081983, 18669648, 19413330, 19690332]; Ser332 [dbPTM; PMID 18669648, 19413330]; Thr346 [PhosphoSite, REACH, RLIMS-P, SIGNOR, Sparser, dbPTM, phosphoELM; PMID 15461589, 18787837, 19602587, 19682504, 20416281, 23581296, 24265802, 25273559, 25712528, 26379195, 26809587, 27894074, 28464351, 28775290, 29150437, 31442424, 31665227, 32728395, 34956089]; Thr356 [PhosphoSite, REACH, SIGNOR, Sparser, dbPTM; PMID 15461589, 18787837, 19682504, 26379195, 28464351]; Ser364 [dbPTM; PMID 18669648, 19369195, 19413330]; Thr366 [HPRD, PhosphoSite, REACH, SIGNOR, Sparser, phosphoELM; PMID 15461589, 18787837, 19682504, 26379195, 28464351]
24. NDRG2: Thr330 [HPRD, KEA, PhosphoSite, REACH, RLIMS-P, SIGNOR, Sparser, phosphoELM; PMID 15461589, 20438703, 26500492]; Ser332 [HPRD, KEA, PhosphoSite, REACH, RLIMS-P, SIGNOR, Sparser, phosphoELM; PMID 15461589, 20438703, 26500492]; Ser346 [HPRD, PhosphoSite, phosphoELM]; Thr348 [HPRD, KEA, PhosphoSite, REACH, SIGNOR, Sparser, phosphoELM; PMID 15461589, 20438703]
25. NEDD4L: Ser342 [HPRD, KEA, PhosphoSite, SIGNOR, phosphoELM; PMID 11742982, 12911626, 15328345, 17570479]; Thr367 [PhosphoSite, RLIMS-P, phosphoELM; PMID 15140763]; Thr383 [SIGNOR; PMID 12911626]; Ser428 [HPRD, KEA; PMID 11742982, 12911626, 18669648, 18691976, 18767875, 19413330, 19651622, 19664995, 20068231, 20166139, 20230923, 15328345]; Ser448 [HPRD, KEA, PhosphoSite, REACH, SIGNOR, dbPTM, phosphoELM; PMID 17570479, 15677482, 15328345, 18691976, 19413330]
26. NFKBIA: Ser32 [HPRD, PhosphoSite, phosphoELM]
27. NR3C1: Ser203 [SIGNOR; PMID 23650397]; Ser211 [SIGNOR; PMID 23650397]
28. PIKFYVE: Ser318 [HPRD, PhosphoSite, REACH, phosphoELM; PMID 22470488]
29. RICTOR: Thr1135 [PhosphoSite, REACH; PMID 20849387]
30. SGK1: Ser422 [PhosphoSite, RLIMS-P; PMID 25384981]
31. SLC1A3: Thr482 [HPRD, KEA, SIGNOR; PMID 12911626]
32. SLC2A4: Ser274 [PhosphoSite, REACH, SIGNOR, dbPTM, phosphoELM; PMID 17382906, 32470053]
33. SLC9A3: Ser663 [REACH, RLIMS-P, SIGNOR, Sparser, dbPTM; PMID 15888551, 21054167, 27517916]
34. TBC1D4: Ser318 [PhosphoSite]; Ser341 [PhosphoSite]; Thr568 [PhosphoSite]; Ser570 [PhosphoSite]; Ser588 [KEA, PhosphoSite; PMID 17570479]; Thr642 [PhosphoSite]; Ser666 [PhosphoSite]; Ser751 [PhosphoSite, RLIMS-P; PMID 17617058]
35. TRPV4: Ser824 [PhosphoSite, REACH, RLIMS-P, SIGNOR, Sparser; PMID 22101010, 25972993, 28187982]
36. TSC2: Ser939 [PhosphoSite]; Ser981 [PhosphoSite]; Ser1130 [PhosphoSite, SIGNOR; PMID 27451907]; Ser1132 [PhosphoSite, SIGNOR; PMID 27451907]; Thr1462 [PhosphoSite]; Ser1798 [PhosphoSite]
37. VDAC1: Ser104 [REACH, SIGNOR, Sparser; PMID 30929899]
38. WNK1: Thr60 [HPRD, KEA, PhosphoSite, phosphoELM; PMID 16081417, 17570479]
39. WNK4: Ser1190 [KEA, PhosphoSite, REACH, RLIMS-P, SIGNOR, Sparser; PMID 17360471, 19706464, 21248166, 24535442, 26491696, 27517916, 28493961, 29352074]; Ser1201 [PhosphoSite, SIGNOR; PMID 23054253]; Ser1217 [PhosphoSite, REACH, RLIMS-P, SIGNOR, Sparser; PMID 21248166, 25805816, 27517916, 29352074]